Hedgehog Signaling Pathway in Idiopathic Pulmonary Fibrosis: Resurrection Time
The Hedgehog Signaling Pathway in Idiopathic Pulmonary Fibrosis: Resurrection Time. Wiwin Is Effendi, et al. Int J Mol Sci. 2022 Jan;23(1):171. PMC8745434, F1

Hh pathway. (1) Canonical signaling. A. The production and secretion of Hh ligands/proteins. After translation, the precursor of the Hh protein is transported to the endoplasmic reticulum (ER) for autoclaved and dual-lipid modification. The first modification replaces the C-terminal domain from Hh-N with cholesterol at the C terminus; then, a palmitate molecule is attached to the N-terminal Hh-N by the Hh acyltransferase (Hhat). Disp1 on the cell surface and Scube2 regulates Hh-N secretion and distribution into the extracellular space of the producing cells. B. In the absence of the Hh ligands, Ptch functions to suppress any inactive Smo that is inside the cell and inhibits the migration of Smo to the membrane. Sufu restrains the GliFL protein in the cytoplasm, and GliFL is then phosphorylated at multiple sites in the C-terminal region by PKA, GSK3, and CK1. Next, the truncated GliR (Gli3) translocates to the nucleus and binds to the Hh target gene (target gene off). C. Ptch1 binds to the Hh ligand and releases the Smo that has been inhibited by Ptch. Active Smo induces the release of GliFL from cytoplasmic retention. The Hh–Ptch1 complex is then internalized and is degraded in the lysosomes. In the end, GliFL is converted to its active form GliA (Gli1 and Gli2) and migrates to the nucleus to activate several target genes (target gene on). Coreceptors for the Hh ligand pathway activate positive regulators (Gas1), negative regulators (Hhip), and dual functions (Glypican). (2) Non-canonical signaling. Type I, in the absence of Hh ligand, Ptch recruits complex proteins Dral, Tucan-1, and caspase-9 that followed by caspase-3 activation, which further amplifies cell apoptosis. The binding of Hh ligand to Ptch disorganizes the interaction of Cyclin B1 and the proapoptotic complex, leading to increased proliferation and survival. Type II, activation of Smo leads to dissociation of Gi, activation of PI3K and RhoA and Rac1, which then modulate the actin cytoskeleton and induce elevation of intracellular calcium.

Candidate Homo sapiens genes, from OCR of the figure and alias matching: PTCH1, CCNB1, GLI3, SMO, SUFU, KIF7, GLI2, HHAT, SCUBE2, DISP1, HHIP, GAS1, RHOA, RAC1
Candidate Mus musculus genes, from OCR of the figure and alias matching: Ptch1, Ccnb1, Gli3, Smo, Sufu, Kif7, Gli1, Gli2, Hhat, Scube2, Disp1, Hhip, Gas1, Rhoa, Rac1
